aldehyde dehydrogenase [NAD(P)+]
EC 1.2.1.5
Class: Oxidoreductases > Acting on the aldehyde or oxo group of donors > With NAD+ or NADP+ as acceptor
Systematic name: aldehyde:NAD(P)+ oxidoreductase
Also called: ALDH

Reaction
* an aldehyde + NAD(P)+ + H2O = a carboxylate + NAD(P)H + H+

Reactions in KEGG
* 3-Aminopropanal + NAD+ + H2O <=> beta-Alanine + NADH + H+ (R00904)
* 4-Hydroxyphenylacetaldehyde + NAD+ + H2O <=> 4-Hydroxyphenylacetate + NADH + H+ (R02695)
* 3,4-Dihydroxyphenylacetaldehyde + NAD+ + H2O <=> 3,4-Dihydroxyphenylacetate + NADH + H+ (R03300)
* Aldehyde + NAD+ + H2O <=> Carboxylate + NADH + H+ (R00538)
* Aldehyde + NAD+ + H2O <=> Fatty acid + NADH + H+ (R00631)
* Acetaldehyde + NAD+ + H2O <=> Acetate + NADH + H+ (R00710)
* Phenylacetaldehyde + NAD+ + H2O <=> Phenylacetic acid + NADH + H+ (R02536)
* Aldehyde + NADP+ + H2O <=> Carboxylate + NADPH + H+ (R00634)
* Acetaldehyde + NADP+ + H2O <=> Acetate + NADPH + H+ (R00711)
* Chloral hydrate + NAD+ <=> Trichloroacetate + NADH + H+ (R07104)
* Phenylacetaldehyde + NADP+ + H2O <=> Phenylacetic acid + NADPH + H+ (R02537)
* 4-Hydroxyphenylacetaldehyde + NADP+ + H2O <=> 4-Hydroxyphenylacetate + NADPH + H+ (R02697)
* 3,4-Dihydroxyphenylacetaldehyde + NADP+ + H2O <=> 3,4-Dihydroxyphenylacetate + NADPH + H+ (R03302)
* 3,4-Dihydroxymandelaldehyde + NAD+ + H2O <=> 3,4-Dihydroxymandelate + NADH + H+ (R04882)
* 3,4-Dihydroxymandelaldehyde + NADP+ + H2O <=> 3,4-Dihydroxymandelate + NADPH + H+ (R04883)
* 3-Methoxy-4-hydroxyphenylacetaldehyde + NAD+ + H2O <=> Homovanillate + NADH + H+ (R04888)
* 3-Methoxy-4-hydroxyphenylacetaldehyde + NADP+ + H2O <=> Homovanillate + NADPH + H+ (R04889)
* 3-Methoxy-4-hydroxyphenylglycolaldehyde + NAD+ + H2O <=> 3-Methoxy-4-hydroxymandelate + NADH + H+ (R04891)
* 3-Methoxy-4-hydroxyphenylglycolaldehyde + NADP+ + H2O <=> 3-Methoxy-4-hydroxymandelate + NADPH + H+ (R04892)
* Methylimidazole acetaldehyde + NAD+ + H2O <=> Methylimidazoleacetic acid + NADH + H+ (R04996)
* Aldophosphamide + NAD+ + H2O <=> Carboxyphosphamide + NADH + H+ (R08282)
* Aldophosphamide + NADP+ + H2O <=> Carboxyphosphamide + NADPH + H+ (R08283)
* 3-Carbamoyl-2-phenylpropionaldehyde + NAD+ + H2O <=> 3-Carbamoyl-2-phenylpropionic acid + NADH + H+ (R08307)

Substrates
* aldehyde; NAD+; NADP+; H2O

Products
* carboxylate; NADH; NADPH; H+

Pathways
* Glycolysis / Gluconeogenesis (map00010)
* Histidine metabolism (map00340)
* Tyrosine metabolism (map00350)
* Phenylalanine metabolism (map00360)
* beta-Alanine metabolism (map00410)
* Metabolism of xenobiotics by cytochrome P450 (map00980)
* Drug metabolism - cytochrome P450 (map00982)
* Metabolic pathways (map01100)
* Biosynthesis of secondary metabolites (map01110)
* Microbial metabolism in diverse environments (map01120)

Orthologs
* aldehyde dehydrogenase (NAD(P)+) (ALDH3, K00129): human ALDH3A1, ALDH1A3, ALDH3B1, ALDH3B2

History
* EC 1.2.1.5 created 1961

References
* BLACK S. Yeast aldehyde dehydrogenase. Arch Biochem 34:86-97 (1951) PMID:14904038
* Jakoby WB. Aldehyde dehydrogenases. In: Boyer PD, Lardy H, Myrback K (eds). The Enzymes. 2nd ed. Vol. 7. New York: Academic Press; 1963. p. 203-221.
* KING TE and CHELDELIN VH. Oxidation of acetaldehyde by Acetobacter suboxydans. J Biol Chem 220:177-91 (1956) PMID:13319337
* Steinman CR and Jakoby WB. Yeast aldehyde dehydrogenase. I. Purification and crystallization. J Biol Chem 242:5019-23 (1967) PMID:4293780
* TANENBAUM SW. The metabolism of Acetobacter peroxidans.  I.  Oxidative enzymes. Biochim Biophys Acta 21:335-42 (1956) PMID:13363916
